Target family: Serine palmitoyltransferase
Class: enzyme

Members:
1. serine palmitoyltransferase long chain base subunit 1: SPTLC1 (serine palmitoyltransferase long chain base subunit 1)
2. serine palmitoyltransferase long chain base subunit 2: SPTLC2 (serine palmitoyltransferase long chain base subunit 2)
3. serine palmitoyltransferase long chain base subunit 3: SPTLC3 (serine palmitoyltransferase long chain base subunit 3)
4. serine palmitoyltransferase small subunit A: SPTSSA (serine palmitoyltransferase small subunit A)
5. serine palmitoyltransferase small subunit B: SPTSSB (serine palmitoyltransferase small subunit B)